Relations of Homo sapiens GATM in Comparative Toxicogenomics Database, through Pathway Commons
Gene-to-gene relations here were derived automatically, often by joining two papers through a shared chemical. They need not mean that one gene acts on the other.

GATM changes the state of APP [PMID 16820567, 18428409, 22906069].
GATM controls production of creatine [PMID 16820567, 18428409].
GATM has its expression controlled by NOG [PMID 27188386]; PIK3CA [PMID 20453058]; TGFB1 [PMID 30165855].
GATM is affected by 17beta-estradiol [PMID 20106945, 30165855]; 2,3,7,8-tetrachlorodibenzodioxine [PMID 20106945, 26232522, 32109520]; CGP 52608 [PMID 28238834]; Lactic Acid [PMID 30851411]; N(alpha)-methyl-L-tryptophan [PMID 31054353]; O-methyleugenol [PMID 32234424]; acrylamide [PMID 32763439]; aflatoxin B1 [PMID 20106945, 21641981, 27153756]; ammonia [PMID 20227315]; benzo[a]pyrene [PMID 32234424]; bisphenol A [PMID 37567409]; carbamazepine [PMID 25979313]; cisplatin [PMID 27392435]; clozapine [PMID 34122009]; cobalt dichloride [PMID 19376846, 24612858]; copper(II) sulfate [PMID 19549813]; cyclosporin A [PMID 20106945, 25562108, 27989131]; disodium selenite [PMID 18175754]; dorsomorphin [PMID 27188386]; doxorubicin [PMID 29803840, 32289291]; entinostat [PMID 27188386]; ethyl methanesulfonate [PMID 23649840]; formaldehyde [PMID 23649840, 27905399]; hydrogen peroxide [PMID 20044591]; iron dichloride [PMID 35984750].
GATM is affected by leflunomide [PMID 28988120]; methyl methanesulfonate [PMID 23649840]; methylmercury chloride [PMID 23179753, 27188386]; nickel atom [PMID 24768652]; nickel sulfate [PMID 16780908]; paracetamol [PMID 22230336, 25704631, 26690555, 29067470, 33387578]; pentanal [PMID 26079696]; phenylmercury acetate [PMID 26272509, 27188386]; quercetin [PMID 21632981]; silicon dioxide [PMID 23623845]; sodium arsenite [PMID 29301061, 29361514, 32844245, 37682722]; sulforaphane [PMID 26833863]; temozolomide [PMID 31758290]; testosterone [PMID 33359661]; trichostatin A [PMID 24935251, 26272509, 27188386]; triclosan [PMID 30510588]; tunicamycin [PMID 22378314]; urethane [PMID 28818685]; valproic acid [PMID 17292431, 19101580, 25716160, 25979313].
GATM is in a complex with RORA.